Pathway figure: MAPK signaling pathways, their activators, and inhibitorsrelevant to this study
Paper: Differential substrate specificity of ERK, JNK, and p38 MAP kinases toward connexin 43. Lauren P. Latchford, et al. J Biol Chem. 2025 Mar;301(3). PMC11870265, F5
Automatic matches of the figure's words to Homo sapiens gene names (unchecked): EGF, EGFR, ELK1

Caption: MAPK signaling pathways, their activators, and inhibitorsrelevant to this study. ERK signaling pathway is activated through the action of the EGF receptor (EGFR), Ras GTPase, MAP3K, Raf and MAP2Ks, MEK1 and MEK2. To inhibit ERK in cells, an inhibitor of MEK1 and MEK2 was used (U0126). Anisomycin was utilized as an activator for both JNK and p38 stress pathways, through activation of MEK4/7 and MEK3/6, respectively. To inhibit JNK or p38, SP600125 and SB202190 were used, respectively. These inhibitors are known to target JNK and p38 directly, preventing phosphorylation of downstream targets. However, there is a smaller effect on JNK and p38 phosphorylation by their respective MEKs. Changes in JNK and p38 activity were tested by monitoring the phosphorylation of their targets (c-Jun and MK-2) and levels of phosphorylated JNK and p38
